Curated chemical-gene interactions, Comparative Toxicogenomics Database (part 2 of 2)
Organism: Rattus norvegicus

- [Aluminum co-treated with Lead co-treated with the compound co-treated with Manganese co-treated with Selenium] results in increased detection of oxidative stress, in Cerebral Cortex (PMID 37415728)
- [[Aluminum co-treated with Lead co-treated with the compound co-treated with Manganese co-treated with Selenium] results in increased detection of oxidative stress] which results in increased abundance of Nitric Oxide, in Cerebral Cortex (PMID 37415728)
- [Aluminum co-treated with Lead co-treated with the compound co-treated with Manganese co-treated with Zinc co-treated with Selenium] results in increased detection of oxidative stress, in Cerebellum (PMID 37415728)
- [[Aluminum co-treated with Lead co-treated with the compound co-treated with Manganese co-treated with Zinc co-treated with Selenium] results in increased detection of oxidative stress] which results in increased abundance of Malondialdehyde, in Cerebellum (PMID 37415728)
- [Aluminum co-treated with Lead co-treated with the compound co-treated with Manganese] results in increased detection of oxidative stress, in Cerebellum (PMID 37415728)
- [Aluminum co-treated with Lead co-treated with the compound co-treated with Manganese] results in increased detection of oxidative stress, in Cerebral Cortex (PMID 37415728)
- [[Aluminum co-treated with Lead co-treated with the compound co-treated with Manganese] results in increased detection of oxidative stress] which results in increased abundance of Malondialdehyde, in Cerebellum (PMID 37415728)
- [[Aluminum co-treated with Lead co-treated with the compound co-treated with Manganese] results in increased detection of oxidative stress] which results in increased abundance of Malondialdehyde, in Cerebral Cortex (PMID 37415728)
- [[Aluminum co-treated with Lead co-treated with the compound co-treated with Manganese] results in increased detection of oxidative stress] which results in increased abundance of Nitric Oxide, in Cerebellum (PMID 37415728)
- [[Aluminum co-treated with Lead co-treated with the compound co-treated with Manganese] results in increased detection of oxidative stress] which results in increased abundance of Nitric Oxide, in Cerebral Cortex (PMID 37415728)
- [Lead co-treated with Cadmium co-treated with the compound co-treated with Arsenic] affects drinking behavior (PMID 37676925)
- [Selenium co-treated with Zinc] inhibits the reaction [[Lead co-treated with Cadmium co-treated with the compound co-treated with Arsenic] affects drinking behavior] (PMID 37676925)
- Selenium inhibits the reaction [[Lead co-treated with Cadmium co-treated with the compound co-treated with Arsenic] affects drinking behavior] (PMID 37676925)
- Zinc inhibits the reaction [[Lead co-treated with Cadmium co-treated with the compound co-treated with Arsenic] affects drinking behavior] (PMID 37676925)
- [Lead co-treated with Cadmium co-treated with the compound co-treated with Arsenic] affects feeding behavior (PMID 37676925)
- [Selenium co-treated with Zinc] inhibits the reaction [[Lead co-treated with Cadmium co-treated with the compound co-treated with Arsenic] affects feeding behavior] (PMID 37676925)
- Selenium inhibits the reaction [[Lead co-treated with Cadmium co-treated with the compound co-treated with Arsenic] affects feeding behavior] (PMID 37676925)
- Zinc inhibits the reaction [[Lead co-treated with Cadmium co-treated with the compound co-treated with Arsenic] affects feeding behavior] (PMID 37676925)
- EPO protein inhibits the reaction [[the compound affects glucose metabolic process] which results in increased abundance of Glucose], in Urine (PMID 32909846)
- the compound affects glucose metabolic process, in Urine (PMID 32909846)
- [the compound affects glucose metabolic process] which results in increased abundance of Glucose, in Urine (PMID 32909846)
- [Lead co-treated with Cadmium co-treated with the compound co-treated with Arsenic] affects glutathione metabolic process, in Liver (PMID 37676925)
- [[Lead co-treated with Cadmium co-treated with the compound co-treated with Arsenic] affects glutathione metabolic process] which results in decreased abundance of Glutathione, in Liver (PMID 37676925)
- [Selenium co-treated with Zinc] inhibits the reaction [[[Lead co-treated with Cadmium co-treated with the compound co-treated with Arsenic] affects glutathione metabolic process] which results in decreased abundance of Glutathione], in Liver (PMID 37676925)
- Selenium inhibits the reaction [[[Lead co-treated with Cadmium co-treated with the compound co-treated with Arsenic] affects glutathione metabolic process] which results in decreased abundance of Glutathione], in Liver (PMID 37676925)
- Zinc inhibits the reaction [[[Lead co-treated with Cadmium co-treated with the compound co-treated with Arsenic] affects glutathione metabolic process] which results in decreased abundance of Glutathione], in Liver (PMID 37676925)
- [Aluminum co-treated with Lead co-treated with the compound co-treated with Manganese] results in decreased glutathione peroxidase activity, in Cerebral Cortex (PMID 37415728)
- [Mercuric Chloride results in increased abundance of the compound] which results in increased inflammatory response, in Uterus, Endometrium (PMID 31071422)
- [Mercuric Chloride results in increased abundance of the compound] which results in increased inflammatory response, in Uterus, Myometrium (PMID 31071422)
- the compound affects inflammatory response (PMID 8874531)
- Curcumin inhibits the reaction [[Mercuric Chloride results in increased abundance of the compound] which results in increased lactate dehydrogenase activity], in Serum (PMID 27837179)
- [Mercuric Chloride results in increased abundance of the compound] which results in increased lactate dehydrogenase activity, in Serum (PMID 27837179)
- [Mercuric Chloride results in increased abundance of the compound] which results in increased lipid droplet formation, in Ovary (PMID 31071422)
- [Lead co-treated with Cadmium co-treated with the compound co-treated with Arsenic] results in increased lipid oxidation, in Liver (PMID 37676925)
- [[Lead co-treated with Cadmium co-treated with the compound co-treated with Arsenic] results in increased lipid oxidation] which results in increased abundance of Malondialdehyde, in Liver (PMID 37676925)
- [Selenium co-treated with Zinc] inhibits the reaction [[[Lead co-treated with Cadmium co-treated with the compound co-treated with Arsenic] results in increased lipid oxidation] which results in increased abundance of Malondialdehyde], in Liver (PMID 37676925)
- Selenium inhibits the reaction [[[Lead co-treated with Cadmium co-treated with the compound co-treated with Arsenic] results in increased lipid oxidation] which results in increased abundance of Malondialdehyde], in Liver (PMID 37676925)
- Zinc inhibits the reaction [[[Lead co-treated with Cadmium co-treated with the compound co-treated with Arsenic] results in increased lipid oxidation] which results in increased abundance of Malondialdehyde], in Liver (PMID 37676925)
- Curcumin inhibits the reaction [[[Mercuric Chloride results in increased abundance of the compound] which affects membrane lipid catabolic process] which results in increased abundance of Malondialdehyde], in Liver (PMID 27837179)
- [[Mercuric Chloride results in increased abundance of the compound] which affects membrane lipid catabolic process] which results in increased abundance of Malondialdehyde, in Liver (PMID 27837179)
- [Aluminum co-treated with Lead co-treated with the compound co-treated with Manganese] affects memory (PMID 37415728)
- [Zinc co-treated with Copper co-treated with Manganese co-treated with Potassium Dichromate co-treated with Nickel co-treated with Cadmium co-treated with Lead co-treated with the compound] affects memory (PMID 30090589)
- [Mercuric Chloride results in increased mercury ion transport] which results in increased uptake of the compound, in Liver (PMID 28536007)
- [Mercuric Chloride results in increased mercury ion transport] which results in increased uptake of the compound, in Kidney (PMID 28536007)
- the compound results in increased mercury ion transport, in Kidney Tubules, Proximal (PMID 25145654)
- [methylmercuric chloride results in increased mercury ion transport] which results in increased uptake of the compound, in Liver (PMID 28536007)
- [methylmercuric chloride results in increased mercury ion transport] which results in increased uptake of the compound, in Kidney (PMID 28536007)
- [Zinc co-treated with Copper co-treated with Manganese co-treated with Potassium Dichromate co-treated with Nickel co-treated with Cadmium co-treated with Lead co-treated with the compound] affects monoatomic ion homeostasis, in Serum (PMID 30090589)
- [[Zinc co-treated with Copper co-treated with Manganese co-treated with Potassium Dichromate co-treated with Nickel co-treated with Cadmium co-treated with Lead co-treated with the compound] affects monoatomic ion homeostasis] which affects the abundance of Chlorides, in Serum (PMID 30090589)
- [[Zinc co-treated with Copper co-treated with Manganese co-treated with Potassium Dichromate co-treated with Nickel co-treated with Cadmium co-treated with Lead co-treated with the compound] affects monoatomic ion homeostasis] which affects the abundance of Sodium, in Serum (PMID 30090589)
- [[Zinc co-treated with Copper co-treated with Manganese co-treated with Potassium Dichromate co-treated with Nickel co-treated with Cadmium co-treated with Lead co-treated with the compound] affects monoatomic ion homeostasis] which results in decreased abundance of Calcium, in Serum (PMID 30090589)
- [[Zinc co-treated with Copper co-treated with Manganese co-treated with Potassium Dichromate co-treated with Nickel co-treated with Cadmium co-treated with Lead co-treated with the compound] affects monoatomic ion homeostasis] which results in decreased abundance of Iron, in Serum (PMID 30090589)
- [[Zinc co-treated with Copper co-treated with Manganese co-treated with Potassium Dichromate co-treated with Nickel co-treated with Cadmium co-treated with Lead co-treated with the compound] affects monoatomic ion homeostasis] which results in increased abundance of Phosphorus, in Serum (PMID 30090589)
- Curcumin inhibits the reaction [[Mercuric Chloride results in increased abundance of the compound] which results in increased negative regulation of glutathione peroxidase activity], in Liver (PMID 27837179)
- [Mercuric Chloride results in increased abundance of the compound] which results in increased negative regulation of glutathione peroxidase activity, in Liver (PMID 27837179)
- Curcumin inhibits the reaction [[Mercuric Chloride results in increased abundance of the compound] which results in increased negative regulation of superoxide dismutase activity], in Liver (PMID 27837179)
- [Mercuric Chloride results in increased abundance of the compound] which results in increased negative regulation of superoxide dismutase activity, in Liver (PMID 27837179)
- [Lead co-treated with Cadmium co-treated with the compound co-treated with Arsenic] affects nitric oxide metabolic process, in Liver (PMID 37676925)
- [[Lead co-treated with Cadmium co-treated with the compound co-treated with Arsenic] affects nitric oxide metabolic process] which results in increased abundance of Nitric Oxide, in Liver (PMID 37676925)
- [Selenium co-treated with Zinc] inhibits the reaction [[[Lead co-treated with Cadmium co-treated with the compound co-treated with Arsenic] affects nitric oxide metabolic process] which results in increased abundance of Nitric Oxide], in Liver (PMID 37676925)
- Selenium inhibits the reaction [[[Lead co-treated with Cadmium co-treated with the compound co-treated with Arsenic] affects nitric oxide metabolic process] which results in increased abundance of Nitric Oxide], in Liver (PMID 37676925)
- Zinc inhibits the reaction [[[Lead co-treated with Cadmium co-treated with the compound co-treated with Arsenic] affects nitric oxide metabolic process] which results in increased abundance of Nitric Oxide], in Liver (PMID 37676925)
- [Mercuric Chloride results in increased abundance of the compound] which affects ovarian follicle development, in Ovarian Follicle (PMID 31071422)
- [Mercuric Chloride results in increased abundance of the compound] which affects ovulation cycle process, in Vagina (PMID 31071422)
- [[Mercuric Chloride results in increased abundance of the compound] which affects ovulation cycle process] which results in decreased proestrus, in Vagina (PMID 31071422)
- Curcumin inhibits the reaction [[Mercuric Chloride results in increased abundance of the compound] which results in increased positive regulation of apoptotic process], in Liver (PMID 27837179)
- [Mercuric Chloride results in increased abundance of the compound] which results in increased positive regulation of apoptotic process, in Liver (PMID 27837179)
- Curcumin inhibits the reaction [[Mercuric Chloride results in increased abundance of the compound] which results in increased positive regulation of reactive oxygen species biosynthetic process], in Liver (PMID 27837179)
- [Mercuric Chloride results in increased abundance of the compound] which results in increased positive regulation of reactive oxygen species biosynthetic process, in Liver (PMID 27837179)
- the compound affects response to oxidative stress, in Liver, Cell Line, Tumor (PMID 23578882)
- [Mercuric Chloride results in increased abundance of the compound] which results in increased superoxide anion generation, in Ovary (PMID 31071422)
- [Aluminum co-treated with Lead co-treated with the compound co-treated with Manganese co-treated with Selenium co-treated with Zinc] results in decreased superoxide dismutase activity, in Cerebellum (PMID 37415728)
- [Aluminum co-treated with Lead co-treated with the compound co-treated with Manganese co-treated with Selenium] results in decreased superoxide dismutase activity, in Cerebellum (PMID 37415728)
- [Aluminum co-treated with Lead co-treated with the compound co-treated with Manganese] results in decreased superoxide dismutase activity, in Cerebellum (PMID 37415728)
- [Cadmium co-treated with Lead co-treated with Arsenic co-treated with the compound co-treated with Chromium co-treated with Nickel] affects thyroid hormone metabolic process, in Serum (PMID 38797200)
- [[Cadmium co-treated with Lead co-treated with Arsenic co-treated with the compound co-treated with Chromium co-treated with Nickel] affects thyroid hormone metabolic process] which affects the abundance of Thyroxine, in Serum (PMID 38797200)
- [[Cadmium co-treated with Lead co-treated with Arsenic co-treated with the compound co-treated with Chromium co-treated with Nickel] affects thyroid hormone metabolic process] which affects the abundance of Triiodothyronine, in Serum (PMID 38797200)
- [Zinc co-treated with Copper co-treated with Manganese co-treated with Potassium Dichromate co-treated with Nickel co-treated with Cadmium co-treated with Lead co-treated with the compound] affects thyroid hormone metabolic process, in Serum (PMID 30090589)
- [[Zinc co-treated with Copper co-treated with Manganese co-treated with Potassium Dichromate co-treated with Nickel co-treated with Cadmium co-treated with Lead co-treated with the compound] affects thyroid hormone metabolic process] which results in increased abundance of Thyroxine, in Serum (PMID 30090589)
- the compound affects transport across blood-brain barrier, in Blood-Brain Barrier (PMID 36641952)
- [the compound affects transport across blood-brain barrier] which results in decreased transport of Cadmium, in Blood-Brain Barrier (PMID 36641952)
- [the compound affects transport across blood-brain barrier] which results in decreased transport of Lead, in Blood-Brain Barrier (PMID 36641952)
- the compound affects urea metabolic process, in Plasma (PMID 32909846)
- [the compound affects urea metabolic process] which results in increased abundance of Urea, in Plasma (PMID 32909846)
- the compound results in decreased water transport, in Cells, Cultured (PMID 21259319)

Compound: Mercury (MeSH D008628)
